Compound: alpha-D-Xylulofuranose
KEGG compound C22501

Properties:
- Formula: C5H10O5
- Exact mass: 150.0528
- Mol weight: 150.13

Reactions:
- alpha-D-Xylose <=> alpha-D-Xylulofuranose (R12986, EC 5.3.1.5)

Cross-references:
- CAS: 119241-45-1
- PubChem: 497619860
